Pathway figure: Bacterial regulation of host histone methylation
Paper: Reprogramming host histone modifications by bacterial pathogens. Shira Zelikman, et al. Mol Cells. 2026 Mar;49(3). PMC12914800, F4
Text mining of the figure suggests these Homo sapiens genes: NOX4, NOS2, TNF, CXCL1, CXCL2, NLRP3, CSK, SPI1, PTMS, KDM6B, SMYD1, VIM

Caption: Bacterial regulation of host histone methylation. (A) Direct modification: various bacterial effectors harbor SET domains with histone methyltransferase activity and directly add methylation marks to host histones, resulting in activation or repression depending on the targeted amino acid residue. (B) Indirect histone modification via utilization of host methylation machinery: some pathogens regulate host histone methylation indirectly by modulating signaling pathways, thereby inducing the expression or activation of host histone methyltransferases and demethylases
